# Sphingosyl-phosphocholine
KEGG compound C03640
Also called: Sphingosine-1-phosphocholine

[Properties]
Formula: C23H50N2O5P
Exact mass: 465.3457
Mol weight: 465.63

[Reactions]
CDP-choline + Sphingosine <=> CMP + Sphingosyl-phosphocholine (R01929, EC 2.7.8.10)
Acyl-CoA + Sphingosyl-phosphocholine <=> CoA + Sphingomyelin (R02543, EC 2.3.1.24)

[Pathways]
Sphingolipid metabolism (map00600)

[Classification]
Lipids > SP  Sphingolipids > SP01 Sphingoid bases > SP0106 Lysosphingomyelins and lysoglycosphingolipids

[Cross-references]
PubChem: 6422
LIPIDMAPS: LMSP01060001
PDB-CCD: SPU[PDBj]
NIKKAJI: J619.421D
